Organisms with evidence: Escherichia coli str. K-12 substr. MG1655, Saccharomyces cerevisiae, Robinia pseudoacacia, Arabidopsis thaliana, Chlamydomonas reinhardtii, Pseudomonas aeruginosa, Sinorhizobium meliloti 1021, Streptococcus salivarius, Glycine max
Source: MetaCyc
The source copy stores no step order; order and directions below are inferred from shared metabolites.

Reaction steps:
1. (S)-(+)-allantoin + H2O => H+ + allantoate (EC 3.5.2.5)
   enzyme: allantoinase, gene not recorded
   enzyme: allantoinase [Escherichia coli], encoded by allB (b0512); cofactors: Zn2+, Co2+; inhibited by L-dithiothreitol (competitive), Cu2+; located in cytosol
   enzyme: allantoinase [Saccharomyces cerevisiae], encoded by DAL1 (YIR027C)
   enzyme: allantoinase [Robinia pseudoacacia], encoded by RpALN
   enzyme: allantoinase [Arabidopsis thaliana], encoded by ALN; located in peroxisome
2. 2 H+ + allantoate + H2O => (S)-ureidoglycine + ammonium + CO2 (EC 3.5.3.9)
   enzyme: allantoate amidohydrolase, gene not recorded; cofactors: Mn2+; activated by phenylhydrazine (allosteric); inhibited by EDTA
   enzyme: allantoate amidohydrolase, gene not recorded; cofactors: Mn2+
   enzyme: allantoate amidohydrolase [Arabidopsis thaliana], encoded by AAH (At4g20070); cofactors: Mn2+
   enzyme: allantoate amidohydrolase [Escherichia coli], encoded by allC (b0516); cofactors: Mn2+; located in cytosol
   enzyme: allantoate amidohydrolase, gene not recorded (protein allantoate amidohydrolase subunit); cofactors: Mn2+; inhibited by diethylpyrocarbonate, boric acid, urea
3. (S)-ureidoglycine + H2O => (S)-ureidoglycolate + ammonium (EC 3.5.3.26)
   enzyme: (S)-ureidoglycine aminohydrolase [Escherichia coli], encoded by allE (b0515); cofactors: Mn2+; located in cytosol
   enzyme: ureidoglycine aminohydrolase [Arabidopsis thaliana], encoded by UGLYAH (At4g17050); cofactors: Mn2+; located in endoplasmic reticulum
4. H2O + allantoate => (S)-ureidoglycolate + urea (EC 3.5.3.4)
   enzyme: allantoicase, gene not recorded; inhibited by Hg2+, Cu2+, (S)-ureidoglycolate (competitive)
   enzyme: allantoicase [Chlamydomonas reinhardtii], encoded by EZY3 (CHLRE_11g482650v5); cofactors: Mn2+; inhibited by glyoxylate (noncompetitive)
   enzyme: allantoicase [Saccharomyces cerevisiae], encoded by DAL2 (YIR029W); activated by urea-1-carboxylate
   enzyme: allantoicase [Pseudomonas aeruginosa], encoded by puuF
   follows step 1
5. (S)-ureidoglycolate => urea + glyoxylate (EC 4.3.2.3)
   enzyme: ureidoglycolate urea-lyase [Saccharomyces cerevisiae], encoded by DAL3 (YIR032C); located in membrane
   enzyme: ureidoglycolate lyase, gene not recorded (protein ureidoglycolate urea-lyase subunit); cofactors: Mn2+; activated by L-asparagine (allosteric)
   enzyme: ureidoglycolate urea-lyase, gene not recorded; cofactors: Mn2+
   enzyme: ureidoglycolate lyase [Escherichia coli], encoded by allA (b0505); cofactors: Ni2+; located in cytosol
   follows step 3
6. urea + H2O + 2 H+ => 2 ammonium + CO2 (EC 3.5.1.5)
   enzyme: urease [Sinorhizobium meliloti], encoded by ureC (R02470) + ureB (R02473) + ureA (R02475); cofactors: Ni2+; activated by urea (allosteric)
   enzyme: urease, gene not recorded; cofactors: Ni2+
   enzyme: urease [Streptococcus salivarius], encoded by ureC (Ssal_01900) + ureB (Ssal_01901) + ureA (Ssal_01902); cofactors: Ni2+
   enzyme: urease [Glycine max], encoded by EU1, EU4
   follows step 4
7. 2 H+ + H2O + (S)-ureidoglycolate => 2 ammonium + CO2 + glyoxylate (EC 3.5.1.116)
   enzyme: ureidoglycolate amidohydrolase, gene not recorded
   enzyme: ureidoglycolate amidohydrolase [Arabidopsis thaliana], encoded by UAH (At5g43600); located in endoplasmic reticulum
   enzyme: ureidoglycolate amidohydrolase, gene not recorded; cofactors: Mn2+; inhibited by glyoxylate (competitive), glycolate
   follows step 4, 3

Genes (19): allB, DAL1, RpALN, ALN, AAH, allC, allE, UGLYAH, EZY3, DAL2, puuF, DAL3, allA, ureC, ureB, ureA, EU1, EU4, UAH

This is the pathway superpathway of allantoin degradation in plants

Identifier: URDEGR-PWY
Synonyms: ureide degradation
Pathway class: Allantoin Degradation
Sub-pathways: urea degradation II; allantoin degradation to glyoxylate II
Linked pathways: (S)-(+)-allantoin -> urate conversion to allantoin I
Expected taxonomic range: Viridiplantae
